Organism: Homo sapiens
EC: 2.7.1.68
Specific function: Catalyzes the phosphorylation of phosphatidylinositol 4-phosphate (PtdIns(4)P/PI4P) to form phosphatidylinositol 4,5-bisphosphate (PtdIns(4,5)P2/PIP2), a lipid second messenger that regulates several cellular processes such as signal transduction, vesicle trafficking, actin cytoskeleton dynamics, cell adhesion, and cell motility (By similarity). PtdIns(4,5)P2 can directly act as a second messenger or can be utilized as a precursor to generate other second messengers: inositol 1,4,5-trisphosphate (IP3), diacylglycerol (DAG) or phosphatidylinositol-3,4,5-trisphosphate (PtdIns(3,4,5)P3/PIP3) (By similarity). Mediates RAC1-dependent reorganization of actin filaments. Contributes to the activation of phospholipase PLD2. Together with PIP5K1A, is required, after stimulation by G-protein coupled receptors, for the synthesis of IP3 that will induce stable platelet adhesion (By similarity).
Domains: PIP5K (PF01504)

Pathways
Choline metabolism in cancer (map05231); Endocytosis (map04144); Fc gamma R-mediated phagocytosis (map04666); Focal adhesion (map04510); Inositol phosphate metabolism (map00562); Phosphatidylinositol signaling system (map04070); Phospholipase D signaling pathway (map04072); Regulation of actin cytoskeleton (map04810); Yersinia infection (map05135)

Associated metabolites
Diacylglycerol

Gene Ontology
Biological process: phosphatidylinositol biosynthetic process; regulation of phosphatidylinositol 3-kinase cascade
Cellular component: uropod; cytosol; plasma membrane; endomembrane system
Molecular function: 1-phosphatidylinositol-4-phosphate 5-kinase activity; ATP binding

References
PMID 14702039, PMID 15489334, PMID 19369195, PMID 15164053, PMID 8841185, PMID 9177790, PMID 8955136, PMID 23186163

Protein: Phosphatidylinositol 4-phosphate 5-kinase type-1 beta (gene PIP5K1B, UniProt O14986, HMDBP12145); also called PIP5K1-beta, PtdIns(4)P-5-kinase 1 beta, Phosphatidylinositol 4-phosphate 5-kinase type I beta, Protein STM-7, Type I phosphatidylinositol 4-phosphate 5-kinase beta, PIP5KIbeta